Pathway figure: Cholesteryl Ester Accumulation Induced by PTEN Loss and PI3K/AKT Activation Underlies Human Prostate Cancer Aggressiveness
Paper: Cholesteryl Ester Accumulation Induced by PTEN Loss and PI3K/AKT Activation Underlies Human Prostate Cancer Aggressiveness. Shuhua Yue, et al. Cell Metab. ;19(3):393-406. PMC3969850, F7

Caption: The schematic shows that loss of PTEN activates PI3K/AKT/mTOR pathway, which in turn upregulates SREBP and LDLr. LDL is then hydrolyzed to free fatty acids and free cholesterol (FC) in lysosome. The excess FC together with the fatty acyl CoA substrate is converted to CE by ACAT-1 and stored in LDs. LDL also serves as an important carrier of ω-6 polyunsaturated fatty acid (PUFA), such as AA, which promotes cell proliferation and tumor growth. The red arrows depict the consequences of CE depletion. Depletion of CE storage by ACAT-1 knockdown or ACAT inhibition disturbs cholesterol homeostasis by elevating FC levels and consequently downregulating expression levels of SREBP and LDLr. Subsequently reduced uptake of ω-6 PUFA from LDL suppresses cancer proliferation.
